MNXR113610: S-adenosyl-L-methionine:trans-anol O-methyltransferase

Reaction: S-adenosyl-L-homocysteine (MNXM1102167) + H(+) (MNXM1) + (E)-anethole (MNXM740246) = S-adenosyl-L-methionine (MNXM1363767) + (E)-anol (MNXM8303)
Mass and charge balanced.
Compounds:
- S-adenosyl-L-homocysteine (MNXM1102167; chebi:57856), C14H20N6O5S, charge 0, SMILES NC1=NC=NC2=C1N=CN2[C@@H]1O[C@H](CSCC[C@H]([NH3+])C(=O)[O-])[C@@H](O)[C@H]1O
- H(+) (MNXM1; mnx:PROTON), H, charge 1, SMILES [H+]
- (E)-anethole (MNXM740246; chebi:35616), C10H12O, charge 0, SMILES C/C=C/C1=CC=C(OC)C=C1
- S-adenosyl-L-methionine (MNXM1363767; chebi:59789), C15H23N6O5S, charge 1, SMILES C[S+](CC[C@H]([NH3+])C(=O)[O-])C[C@H]1O[C@@H](N2C=NC3=C2N=CN=C3N)[C@H](O)[C@@H]1O
- (E)-anol (MNXM8303; chebi:73343), C9H10O, charge 0, SMILES C/C=C/C1=CC=C(O)C=C1
EC numbers: 2.1.1.279 (trans-anol O-methyltransferase)

The same reaction in each source database:
- KEGG R10252 (S-adenosyl-L-methionine:trans-anol O-methyltransferase): Isochavicol + S-Adenosyl-L-methionine <=> Anethole + S-Adenosyl-L-homocysteine
- MetaCyc RXN-9312: S-adenosyl-L-methionine + trans-anol => trans-anethole + H+ + S-adenosyl-L-homocysteine
- Rhea 36247: (E)-anol + S-adenosyl-L-methionine = (E)-anethole + S-adenosyl-L-homocysteine + H(+)
- ModelSEED rxn25495 (RXN-9312.c; S-adenosyl-L-methionine:trans-anol O-methyltransferase): S-Adenosyl-L-methionine + anol = S-Adenosyl-homocysteine + H+ + Anethole
